RGS10 (Homo sapiens): relations recorded in INOH
Pathway Commons derived these pairs by rule from the database's reactions. Any PMIDs belong to those reactions, and may not test the pair. Where INOH names a whole class, such as kinases, every member is listed, tested or not.

RGS10 is in a complex with GNAI1 [PMID 14762218]; GNAI2 [PMID 14762218]; GNAQ [PMID 14762218]; GNAS [PMID 14762218].